Reaction: 2-oxoglutarate (MNXM1368744) + (3R)-3-{[Carboxy(hydroxy)methyl]amino}fatty acid (MNXM1562529) + O2 (MNXM735438) = 2 CO2 (MNXM13) + (3R)-3-Isocyanyl-fatty acid (MNXM1562530) + succinate (MNXM25) + 2 H2O (WATER)
Not balanced or not checked.
Compounds:
- 2-oxoglutarate (MNXM1368744; chebi:16810), C5H4O5, charge -2, SMILES O=C([O-])CCC(=O)C(=O)[O-]
- (3R)-3-{[Carboxy(hydroxy)methyl]amino}fatty acid (MNXM1562529; keggC:C22517), C5H8NO5*, charge 0, SMILES [*][C@H](CC(=O)O)NC(O)C(=O)O
- O2 (MNXM735438; chebi:15379), O2, charge 0, SMILES O=O
- CO2 (MNXM13; chebi:16526), CO2, charge 0, SMILES O=C=O
- (3R)-3-Isocyanyl-fatty acid (MNXM1562530; keggC:C22518), C4H4NO2*, charge 0, SMILES [*][C@H](CC(=O)O)[N+]#[C-]
- succinate (MNXM25; chebi:30031), C4H4O4, charge -2, SMILES O=C([O-])CCC(=O)[O-]
- H2O (WATER; mnx:WATER), H2O, charge 0, SMILES [H]O[H]

The same reaction in each source database:
- KEGG: (3R)-3-{[Carboxy(hydroxy)methyl]amino}fatty acid + 2-Oxoglutarate + Oxygen <=> (3R)-3-Isocyanyl-fatty acid + Succinate + 2 CO2 + 2 H2O

Names: (R)-3-[(carboxymethyl)amino]fatty acid dioxygenase/decarboxylase
EC numbers: 1.14.11.78 ((R)-3-[(carboxymethyl)amino]fatty acid dioxygenase/decarboxylase)
Source identifiers: KEGG R13013
MetaNetX MNXR199117
